EC 3.1.4.46: glycerophosphodiester phosphodiesterase (BRENDA) (part 1 of 2)
BRENDA pathways: degradation of aromatic, nitrogen containing compounds
KEGG pathways: Aminobenzoate degradation; Glycerophospholipid metabolism; Microbial metabolism in diverse environments
MetaCyc pathways: anandamide biosynthesis I; glycerophosphodiester degradation; paraoxon degradation; phosphatidylcholine resynthesis via glycerophosphocholine; phospholipid remodeling (phosphatidylethanolamine, yeast)

Larson, T.J.; Ehrmann, M.; Boos, W. Periplasmic glycerophosphodiester phosphodiesterase of Escherichia coli, a new enzyme of the glp regulon (1983), J. Biol. Chem., 258, 5428-5432.
Organisms: Escherichia coli
Natural substrates and products: glycerophosphocholine + H2O -> sn-glycerol 3-phosphate + choline
Substrates and products: bis(glycerophospho)glycerol + H2O -> sn-gycerol 3-phosphate + ?; cyclic sn-2,3-phosphoglycerol + H2O -> ?; glycerophosphoethanolamine + H2O -> sn-glycerol 3-phosphate + ethanolamine; glycerophosphoglycerol + H2O -> sn-glycerol 3-phosphate + glycerol; not: bis(4-nitrophenyl)phosphate
Metals and ions: Ca2+ (4 mM, stimulates)
Inhibitors (-): EDTA; Mg2+ (4 mM); Mn2+ (4 mM)
KM: 0.2 mM for glycerophosphocholine (25°C, pH 9.0); 0.2 mM for glycerophosphoethanolamine (25°C, pH 9.0); 0.2 mM for glycerophosphoglycerol (25°C, pH 9.0); 0.6 mM for bis(glycerophospho)glycerol (25°C, pH 9.0)
Localisation: microsome; periplasm
pH optimum: 9

Kasahara, M.; Makino, K.; Amemura, M.; Nakata, A. Nucleotide sequence of the ugpQ gene encoding glycerophosphoryl diester phosphodiesterase of Escherichia coli K-12 (1989), Nucleic Acids Res., 17, 2854.
Organisms: Escherichia coli
Molecular weight: nucleotide sequence
Organism: K-12

Brzoska, P.; Boos, W. Characteristics of a ugp-encoded and phoB-dependent glycerophosphoryl diester phosphodiesterase which is physically dependent on the ugp transport system of Escherichia coli (1988), J. Bacteriol., 170, 4125-4135.
Organisms: Escherichia coli
Subunits: x * 17500, SDS-PAGE; x * 27000, cytoplasmic enzyme, SDS-PAGE after in vitro transcription/translation
Molecular weight: 17500 Da (x * 17500, SDS-PAGE); 27000 Da (x * 27000, cytoplasmic enzyme, SDS-PAGE after in vitro transcription/translation)

Tommassen, J.; Eiglmeier, K.; Cole, S.T.; Overduin, P.; Larson, T.J.; Boos, W. Characterization of two genes, glpQ and ugpQ, encoding glycerophosphoryl diester phosphodiesterases of Escherichia coli (1991), Mol. Gen. Genet., 226, 321-327.
Organisms: Escherichia coli
Localisation: cytoplasm (ugpQ gene product); periplasm (glpQ gene product)
Subunits: x * 40000, periplasmic enzyme, SDS-PAGE
Molecular weight: 40000 Da (x * 40000, periplasmic enzyme, SDS-PAGE)

Munson, R.S.; Sasaki, K. Protein D, a putative immunoglobulin D-binding protein produced by Haemophilus influenzae, is glycerophosphodiester phosphodiesterase (1993), J. Bacteriol., 175, 4569-4571.
Organisms: Haemophilus influenzae
Localisation: outer membrane

Brzoskia, P.; Boos, W. The ugp-encoded glycerophosphoryldiester phosphodiesterase, a transport-related enzyme of Escherichia coli (1989), FEMS Microbiol. Rev., 63, 115-124.
Organisms: Escherichia coli

Porcella, S.F.; Raffel, S.J.; Schrumpf, M.E.; Schriefer, M.E.; Dennis, D.T.; Schwan, T.G. Serodiagnosis of Louse-Borne relapsing fever with glycerophosphodiester phosphodiesterase (GlpQ) from Borrelia recurrentis (2000), J. Clin. Microbiol., 38, 3561-3571.
Organisms: Borrelia recurrentis
Subunits: x * 39000, SDS-PAGE
Molecular weight: 39000 Da (x * 39000, SDS-PAGE)
Application: medicine (serological confirmation of louse-borne relapsing fever and determination of disease prevalence by assessment of anti-enzyme antibodies)

Shevchenko, D.V.; Sellati, T.J.; Cox, D.L.; Shevchenko, O.V.; Robinson, E.J.; Radolf, J.D. Membrane topology and cellular location of the Treponema pallidum glycerophosphodiester phosphodiesterase (GlpQ) ortholog (1999), Infect. Immun., 67, 2266-2276.
Organisms: Treponema pallidum
Localisation: periplasm (associated with spirochete´s peptidoglycan-cytoplasmic membrane complex)
Post-translational modification: lipoprotein

Schwan, T.G.; Battisti, J.M.; Porcella, S.F.; Raffel, S.J.; Schrumpf, M.E.; Fischer, E.R.; Carroll, J.A.; Stewart, P.E.; Rosa, P.; Somerville, G.A. Glycerol-3-phosphate acquisition in spirochetes: distribution and biological activity of glycerophosphodiester phosphodiesterase (GlpQ) among Borrelia species (2003), J. Bacteriol., 185, 1346-1356.
Organisms: Borrelia hermsii, Borrelia sp.
Protein: relapsing fever spirochetes have enzymic activity while Lyme disease spirochetes have not [Borrelia sp.]
Substrates and products: glycerophosphocholine + H2O -> sn-glycerol 3-phosphate + choline [Borrelia hermsii, Borrelia sp.]; glycerophosphoethanolamine + H2O -> sn-glycerol 3-phosphate + ethanolamine [Borrelia hermsii, Borrelia sp.]; glycerophosphoglycerol + H2O -> sn-glycerol 3-phosphate + glycerol [Borrelia hermsii, Borrelia sp.]
Localisation: membrane (inner or outer membrane) [Borrelia hermsii]
Application: medicine (relapsing fever spirochetes have enzymic activity while Lyme disease spirochetes have not) [Borrelia sp.]

Van Der Rest, B.; Rolland, N.; Boisson, A.M.; Ferro, M.; Bligny, R.; Douce, R. Identification and characterisation of plant glycerophosphodiester phosphodiesterase (2004), Biochem. J., 379, 601-607.
Organisms: Arabidopsis thaliana, Daucus carota
Protein: GDPD5 (Q9C907) [Arabidopsis thaliana]
Substrates and products: bis(glycerophospho)glycerol + H2O -> sn-gycerol 3-phosphate + ? [Daucus carota]; glycerophosphocholine + H2O -> sn-glycerol 3-phosphate + choline [Daucus carota]; glycerophosphoethanolamine + H2O -> sn-glycerol 3-phosphate + ethanolamine [Daucus carota]; glycerophosphoinositol + H2O -> ? [Daucus carota]; glycerophosphoserine + H2O -> ? [Daucus carota]; no substrates are bis-p-nitrophenylphosphate, ADP, ADP-ribose, ADP-glucose, UDP-glucose [Daucus carota]
Inhibitors (-): Cu2+ (40% inhibition at 5 mM) [Daucus carota]; EDTA (40% inhibition at 5 mM) [Daucus carota]; Fe2+ (90% inhibition at 0.1 mM) [Daucus carota]; Zn2+ (40% inhibition at 5 mM) [Daucus carota]
KM: 0.036 mM for glycerophosphocholine (30°C, pH 6.0) [Daucus carota]
Localisation: cell wall [Daucus carota]; vacuole [Daucus carota]
Source tissue: cell suspension culture [Daucus carota]
Post-translational modification: glycoprotein [Daucus carota]
Subunits: x * 55000, SDS-PAGE [Daucus carota]; x * 45000, deduced from gene sequence [Arabidopsis thaliana]
Molecular weight: 45000 Da (x * 45000, deduced from gene sequence) [Arabidopsis thaliana]; 55000 Da (x * 55000, SDS-PAGE) [Daucus carota]; 280000 Da (gel filtration) [Daucus carota]
pH optimum: 9.5 [Daucus carota]
pH range: 4-10 [Daucus carota]
Purification: partial [Daucus carota]

Van der Rest, B.; Boisson, A.M.; Gout, E.; Bligny, R.; Douce, R. Glycerophosphocholine metabolism in higher plant cells. Evidence of a new glyceryl-phosphodiester phosphodiesterase (2002), Plant Physiol., 130, 244-255.
Organisms: Daucus carota
Protein: carrot
Natural substrates and products: catabolism of glycerophosphocholine by higher plant cells
Substrates and products: glycerophosphocholine + H2O -> sn-glycerol 3-phosphate + choline; glycerophosphoethanolamine + H2O -> sn-glycerol 3-phosphate + ethanolamine
Inhibitors (-): glycerophosphoethanolamine
Ki: 0.04 mM for glycerophosphoethanolamine (30°C)
KM: 0.05 mM for glycerophosphocholine (30°C)
Localisation: cell wall; vacuole

Yanaka, N.; Imai, Y.; Kawai, E.; Akatsuka, H.; Wakimoto, K.; Nogusa, Y.; Kato, N.; Chiba, H.; Kotani, E.; Omori, K.; Sakurai, N. Novel membrane protein containing glycerophosphodiester phosphodiesterase motif is transiently expressed during osteoblast differentiation (2003), J. Biol. Chem., 278, 43595-43602.
Organisms: Homo sapiens, Mus musculus
Protein: GDPD2 (Q9HCC8) [Homo sapiens]; Gdpd5 (Q640M6) [Mus musculus]
Natural substrates and products: enzyme may be involved in morphological changes of cells [Mus musculus]
Localisation: cytoskeleton (enzyme co-localizes with actin cytoskeleton) [Mus musculus]
Source tissue: MC3T3-E1 cell (osteoblast-like cells) [Mus musculus]; spleen [Mus musculus]
Subunits: x * 61000, deduced from gene sequence [Mus musculus]
Molecular weight: 61000 Da (x * 61000, deduced from gene sequence) [Mus musculus]

Nogusa, Y.; Fujioka, Y.; Komatsu, R.; Kato, N.; Yanaka, N. Isolation and characterization of two serpentine membrane proteins containing glycerophosphodiester phosphodiesterase, GDE2 and GDE6 (2004), Gene, 337, 173-179.
Organisms: Mus musculus
Protein: Gdpd5 (Q640M6)
Source tissue: brain (GDE2 mRNA); heart (GDE2 mRNA); kidney (GDE2 mRNA); lung (GDE2 mRNA); testis (GDE2 and GDE6 mRNA)
Variants: medicine (GP-PDE plays a role in the regulation of cytoskeletal modification)
Molecular weight: 68910 Da (calculated from cDNA sequence)
Cloning: isolation of cDNAs encoding GDE2 and GDE6, cloned by using mouse brain cDNA libraries, expression in Escherichia coli JM109
Purification: sonication, centrifugation, dialysis against PBS
Names used: GD-PDE

Fernandez-Murray, J.P.; McMaster, C.R. Glycerophosphocholine catabolism as a new route for choline formation for phosphatidylcholine synthesis by the Kennedy pathway (2005), J. Biol. Chem., 280, 38290-38296.
Organisms: Saccharomyces cerevisiae
Protein: ORF YPL110c and YPL206c
Substrates and products: glycerophosphocholine + H2O -> sn-glycerol 3-phosphate + choline
Molecular weight: 138000 Da (calculated from YLP110c ORF, enzyme domain plus SPX N-terminal domain)
Application: medicine (plays a role in glycerophosphocholine metabolism)

Bacon, R.M.; Pilgard, M.A.; Johnson, B.J.; Raffel, S.J.; Schwan, T.G. Glycerophosphodiester phosphodiesterase gene (glpQ) of Borrelia lonestari identified as a target for differentiating Borrelia species associated with hard ticks (Acari:Ixodidae) (2004), J. Clin. Microbiol., 42, 2326-2328.
Organisms: Borrelia lonestari, Borrelia miyamotoi, Borrelia miyamotoi FR64B
Protein: glpQ (Q6UK59) [Borrelia lonestari]; glpQ (Q6UK58) [Borrelia miyamotoi, Borrelia miyamotoi FR64B]
Cloning: 336 amino acids [Borrelia lonestari]; complete coding sequence by using genomic DNA of strain FR64B, 334 amino acids [Borrelia miyamotoi]
Names used: GlpQ [Borrelia lonestari, Borrelia miyamotoi]

Santelli, E.; Schwarzenbacher, R.; McMullan, D.; Biorac, T.; Brinen, L.S.; Canaves, J.M.; Cambell, J.; Dai, X.; Deacon, A.M.; Elsliger, M.A.; et.al. Crystal structure of a glycerophosphodiester phosphodiesterase from Thermotoga maritima (TM1621) at 1.60 A resolution (2004), Proteins, 56, 167-170.
Organisms: Thermotoga maritima, Thermotoga maritima DSM 3109
Protein: TM_1621 (Q9X1V6) [Thermotoga maritima, Thermotoga maritima DSM 3109]
Molecular weight: 25570 Da (calculated, residues 1-222) [Thermotoga maritima]
pI: 5.2 (calculated) [Thermotoga maritima]
Crystal structure: nanodroplet vapour diffusion method, 40% PEG-600 and 0.1 M 2-(cyclohexylamino)ethane sulfonic acid, pH 9.6, MAD with 1.6 A resolution [Thermotoga maritima]
Cloning: expression in Escherichia coli DL41 with His-Tag [Thermotoga maritima]
Purification: metal chelate affinity resin [Thermotoga maritima]
Names used: GDPD [Thermotoga maritima]

Jackson, C.J.; Carr, P.D.; Kim, H.K.; Liu, J.W.; Ollis, D.L. The purification, crystallization and preliminary diffraction of a glycerophosphodiesterase from Enterobacter aerogenes (2006), Acta Crystallogr. Sect. F, 62, 659-661.
Organisms: Klebsiella aerogenes
Protein: gpdQ (Q6XBH1)
Natural substrates and products: glycerophosphocholine + H2O -> sn-glycerol 3-phosphate + choline (maintenance of the sn-glycerol-3-phosphate concentration which is essential to enable phospholipid synthesis); glycerophosphodiester + H2O -> sn-glycerol 3-phosphate + alcohol (maintenance of the sn-glycerol-3-phosphate concentration which is essential to enable phospholipid synthesis)
Subunits: data also indicate the possibility of a tetrameric organization or other number of monomers; dimer (2 * 3083993, calculated from the deduced amino acid sequence, crystal structure analysis); dimer (2 * 31000, SDS-PAGE, crystal structure analysis)
Molecular weight: 31000 Da (2 * 31000, SDS-PAGE, crystal structure analysis); 3083993 Da (2 * 3083993, calculated from the deduced amino acid sequence, crystal structure analysis)
Crystal structure: sitting drop vapor diffusion method, best crystallization results when apo-GpdQ is used, crystals with bound Zn2+ and Co2+
Cloning: expressed in Escherichia coli DH5alpha
Purification: recombinant protein
Names used: GpdQ; metallo-glycerophosphodiesterase

Halperin, T.; Orr, N.; Cohen, R.; Hasin, T.; Davidovitch, N.; Klement, E.; Kayouf, R.; Baneth, G.; Cohen, D.; Yavzori, M. Detection of relapsing fever in human blood samples from Israel using PCR targeting the glycerophosphodiester phosphodiesterase (GlpQ) gene (2006), Acta Trop., 98, 189-195.
Organisms: Borrelia persica
Protein: glpQ (Q1EGY6) (fragment)
Natural substrates and products: glycerophosphodiester + H2O -> glycerol 3-phosphate + alcohol
Names used: GlpQ

Patton-Vogt, J. Transport and metabolism of glycerophosphodiesters produced through phospholipid deacylation (2007), Biochim. Biophys. Acta, 1771, 337-342.
Organisms: Saccharomyces cerevisiae
Natural substrates and products: glycerophosphocholine + H2O -> sn-glycerol 3-phosphate + choline; glycerophosphodiester + H2O -> glycerol 3-phosphate + alcohol (involved in phospholipids turnover)
Names used: GPDE

Yanaka, N. Mammalian glycerophosphodiester phosphodiesterases (2007), Biosci. Biotechnol. Biochem., 71, 1811-1818.
Organisms: Escherichia coli, Haemophilus influenzae
Protein: glpQ (P09394), ugpQ (P10908) [Escherichia coli]
Natural substrates and products: glycerophosphocholine + H2O -> sn-glycerol 3-phosphate + choline (reaction provides choline which is an essential growth factor in bacteria) [Escherichia coli]; glycerophosphocholine + H2O -> sn-glycerol 3-phosphate + choline (utilization of glycerophosphocholine and incorporation of choline from host cell membranes) [Haemophilus influenzae]; glycerophosphodiester + H2O -> sn-glycerol 3-phosphate + alcohol (important for sn-glycerol-3-phosphate uptake, which serves as carbon and phosphate source) [Escherichia coli]; glycerophosphoethanolamine + H2O -> sn-glycerol 3-phosphate + ethanolamine (reaction provides ethanolamine which is an essential growth factor in bacteria) [Escherichia coli]; enzyme responsible for interaction with immunoglobulin D, important virulence factor [Haemophilus influenzae]
Localisation: cytosol [Escherichia coli]; outer membrane [Haemophilus influenzae]; periplasm [Escherichia coli]
Names used: GlpQ [Haemophilus influenzae, Escherichia coli]; GP-PDE [Haemophilus influenzae, Escherichia coli]; UgpQ [Escherichia coli]

Yanaka, N.; Nogusa, Y.; Fujioka, Y.; Yamashita, Y.; Kato, N. Involvement of membrane protein GDE2 in retinoic acid-induced neurite formation in Neuro2A cells (2007), FEBS Lett., 581, 712-718.
Organisms: Mus musculus
Natural substrates and products: glycerophosphodiester + H2O -> glycerol 3-phosphate + alcohol; important role in neurite growth, a loss of function mutant of Neuro2A fails to form neurites upon retinoic acid treatment
Localisation: growth cone; perinuclear space
Source tissue: brain (widely expressed in the adult mouse brain); cerebellum; cerebral cortex; hypothalamus; Neuro-2a cell (expression of GDE2 is significantly upregulated during neuronal differentiation by retinoic acid treatment hippocampus); neuron (primary neurons)
Variants: a loss of function mutant of Neuro2A fails to form neurites upon retinoic acid treatment
Names used: GDE2

Ohshima, N.; Yamashita, S.; Takahashi, N.; Kuroishi, C.; Shiro, Y.; Takio, K. Escherichia coli cytosolic glycerophosphodiester phosphodiesterase (UgpQ) requires Mg2+, Co2+, or Mn2+ for its enzyme activity (2008), J. Bacteriol., 190, 1219-1223.
Organisms: Escherichia coli, Escherichia coli K-12
Protein: glpQ (P09394), ugpQ (P10908) [Escherichia coli]
Natural substrates and products: glycerophosphocholine + H2O -> sn-glycerol 3-phosphate + choline [Escherichia coli]; glycerophosphodiester + H2O -> sn-glycerol 3-phosphate + alcohol (product: sn-glycerol-3-phosphate supply is essential for the de novo synthesis of glycerophospholipids) [Escherichia coli]; glycerophosphodiester + H2O -> sn-glycerol 3-phosphate + alcohol (UgpQ accumulates under conditions of phosphate starvation suggesting a role in the utilization of phosphate from glycerophosphodiesters; product: sn-glycerol-3-phosphate supply is essential for the de novo synthesis of glycerophospholipids) [Escherichia coli]; glycerophosphoethanolamine + H2O -> sn-glycerol 3-phosphate + ethanolamine [Escherichia coli]; glycerophosphoglycerol + H2O -> sn-glycerol 3-phosphate + glycerol [Escherichia coli]; glycerophosphoinositol + H2O -> sn-glycerol 3-phosphate + inositol [Escherichia coli]; glycerophosphoserine + H2O -> sn-glycerol 3-phosphate + serine [Escherichia coli]
Substrates and products: glycerophosphocholine + H2O -> sn-glycerol 3-phosphate + choline [Escherichia coli K-12]; glycerophosphoethanolamine + H2O -> sn-glycerol 3-phosphate + ethanolamine [Escherichia coli K-12]; glycerophosphoglycerol + H2O -> sn-glycerol 3-phosphate + glycerol [Escherichia coli K-12]; glycerophosphoinositol + H2O -> ? [Escherichia coli K-12]; glycerophosphoserine + H2O -> ? [Escherichia coli K-12]
Metals and ions: Ca2+ (required) [Escherichia coli]; Co2+ (can replace Mg2+) [Escherichia coli]; Co2+ (requires Mg2+, Mn2+, or Co2+) [Escherichia coli K-12]; Mg2+ (required) [Escherichia coli]; Mg2+ (requires Mg2+, Mn2+, or Co2+) [Escherichia coli K-12]; Mn2+ (can replace Mg2+) [Escherichia coli]; Mn2+ (requires Mg2+, Mn2+, or Co2+) [Escherichia coli K-12]; Ca2+, Cu2+, Ni2+, Cd2+, Zn2+, and Fe2+ are ineffective [Escherichia coli]; Mg2+, Mn2+, Co2+, Cu2+, Ni2+, Cd2+, Zn2+, and Fe2+ are ineffective [Escherichia coli]
KM: 0.22 mM for glycerophosphoethanolamine [Escherichia coli K-12]; 0.22 mM for glycerophosphoethanolamine (5 mM Mg2+, pH 7.4, 35°C) [Escherichia coli]; 0.39 mM for glycerophosphoinositol [Escherichia coli K-12]; 0.39 mM for glycerophosphoinositol (5 mM Mg2+, pH 7.4, 35°C) [Escherichia coli]; 0.62 mM for glycerophosphoglycerol [Escherichia coli K-12]; 0.62 mM for glycerophosphoglycerol (5 mM Mg2+, pH 7.4, 35°C) [Escherichia coli]; 0.66 mM for glycerophosphoserine [Escherichia coli K-12]; 0.66 mM for glycerophosphoserine (5 mM Mg2+, pH 7.4, 35°C) [Escherichia coli]; 2 mM for glycerophosphocholine [Escherichia coli K-12]; 2 mM for glycerophosphocholine (5 mM Mg2+, pH 7.4, 35°C) [Escherichia coli]
kcat: 1.1 s-1 for glycerophosphoethanolamine [Escherichia coli K-12]; 1.1 s-1 for glycerophosphoethanolamine (5 mM Mg2+, pH 7.4, 35°C) [Escherichia coli]; 1.8 s-1 for glycerophosphoinositol [Escherichia coli K-12]; 1.8 s-1 for glycerophosphoinositol (5 mM Mg2+, pH 7.4, 35°C) [Escherichia coli]; 2.8 s-1 for glycerophosphoserine [Escherichia coli K-12]; 2.8 s-1 for glycerophosphoserine (UgpQ, 5 mM Mg2+, pH 7.4, 35°C) [Escherichia coli]; 3.2 s-1 for glycerophosphocholine [Escherichia coli K-12]; 3.2 s-1 for glycerophosphocholine (5 mM Mg2+, pH 7.4, 35°C) [Escherichia coli]; 3.3 s-1 for glycerophosphoglycerol [Escherichia coli K-12]; 3.3 s-1 for glycerophosphoglycerol (5 mM Mg2+, pH 7.4, 35°C) [Escherichia coli]
kcat/KM: 1.6 mM-1 s-1 for glycerophosphocholine [Escherichia coli K-12]; 4.2 mM-1 s-1 for glycerophosphoserine [Escherichia coli K-12]; 4.7 mM-1 s-1 for glycerophosphoinositol [Escherichia coli K-12]; 4.8 mM-1 s-1 for glycerophosphoethanolamine [Escherichia coli K-12]; 5.4 mM-1 s-1 for glycerophosphoglycerol [Escherichia coli K-12]
Localisation: cytosol [Escherichia coli K-12, Escherichia coli]; periplasm [Escherichia coli]
Subunits: x * 27000, SDS-PAGE [Escherichia coli K-12, Escherichia coli]
Molecular weight: 27000 Da (x * 27000, SDS-PAGE) [Escherichia coli K-12, Escherichia coli]
pH optimum: 7.5 [Escherichia coli K-12, Escherichia coli]
pH range: 5.5-9.5 [Escherichia coli K-12]; 6-9 [Escherichia coli]
Cloning: expressed in Escherichia coli BL21(DE3) [Escherichia coli K-12]; protein in Escherichia coli BL21(DE3) [Escherichia coli]
Purification: ion exchange chromatography, hydroxyapatite chromatography, gel filtration [Escherichia coli K-12]; recombinant protein [Escherichia coli]
Names used: GlpQ (periplasmic enzyme, requires Ca2+) [Escherichia coli]; glycerophosphodiester phosphodiesterase [Escherichia coli K-12]; UgpQ (cytosolic enzyme, requires Mg2+, Mn2+, or Co2+) [Escherichia coli]

Lang, Q.; Zhang, H.; Li, J.; Yin, H.; Zhang, Y.; Tang, W.; Wan, B.; Yu, L. Cloning and characterization of a human GDPD domain-containing protein GDPD5 (2007), Mol. Biol. Rep., 35, 351-359.
Organisms: Homo sapiens
Protein: GDPD5 (Q8WTR4)
Natural substrates and products: glycerophosphodiester + H2O -> glycerol 3-phosphate + alcohol; protein may act as a negative regulator in gene transcription mediated by the MAPK signaling pathways
Localisation: cytoplasm (when expressed in COS-7 cells)
Source tissue: bladder; bone marrow; brain; colon; heart; HEK-293T cell; HeLa cell; Hep-G2 cell; JURKAT cell; kidney (low level); L-02 cell (weak signal); liver; lung; not detected in QGY, SK-Hep1, H1299, Hep3B, and Huh7 cell lines; muscle (skeletal muscle); ovary; pancreas; placenta; prostate (low level); spleen; stomach; testis; testis (GDPD5 gene isolated from a human testis cDNA library); thymus; uterus (cervix)
Subunits: x * 69000, SDS-PAGE; x * 68600, calculated from the deduced amino acid sequence
Molecular weight: 68600 Da (x * 68600, calculated from the deduced amino acid sequence); 69000 Da (x * 69000, SDS-PAGE)
pI: 7.64 (calculated from the deduced amino acid sequence)
Cloning: expressin of Myc-tagged vectors in COS-7 cells
Names used: GDE2; GDPD5; glycerophosphodiester phosphodiesterase domain containing 5

Rao, K.N.; Bonanno, J.B.; Burley, S.K.; Swaminathan, S. Crystal structure of glycerophosphodiester phosphodiesterase from Agrobacterium tumefaciens by SAD with a large asymmetric unit (2006), Proteins Struct. Funct. Bioinform., 65, 514-518.
Organisms: Agrobacterium tumefaciens
Natural substrates and products: glycerophosphodiester + H2O -> glycerol 3-phosphate + alcohol
Subunits: x * 27300, gel filtration experiments with an estimated molecular weight of approximately 160000 Da indicates a higher number of monomers than found in crystals; hexamer (6 * 27300, crystal structure analysis)
Molecular weight: 27300 Da (6 * 27300, crystal structure analysis); 27300 Da (x * 27300, gel filtration experiments with an estimated molecular weight of approximately 160000 Da indicates a higher number of monomers than found in crystals); 160000 Da (a molecular weight of approximately 160000 Da estimated by gel filtration)
Crystal structure: sitting drop vapor diffusion method
Cloning: expressed as His-tag fusion protein in Escherichia coli TOP10 cells
Purification: recombinant protein using His-tag
Names used: GDPD

Toropainen, M.; Raitolehto, A.; Henckaerts, I.; Wauters, D.; Poolman, J.; Lestrate, P.; Kaeyhty, H. Pneumococcal Haemophilus influenzae protein D conjugate vaccine induces antibodies that inhibit glycerophosphodiester phosphodiesterase activity of protein D (2008), Infect. Immun., 76, 4546-4553.
Organisms: Haemophilus influenzae
Substrates and products: L-alpha-glycerophosphorylcholine + H2O -> sn-glycerol 3-phosphate + choline
pH optimum: 9 (assay at)
Temperature optimum: 22 °C (assay at)
Application: medicine (to study if membrane protein D (PD)-induced protection against NTHI as a vaccine is due to antibodies that inhibit or neutralize its enzymatic activity, a GlpQ enzyme inhibition assay is developed, and serum samples collected from Finnish infants before and after Pnc-PD vaccination are analyzed for enzyme inhibition and anti-PD IgG antibody concentration. Before vaccination at age 2 months, the majority (84%) of infants has no detectable anti-PD IgG antibodies, and all are enzyme inhibition assay negative. At age 13 to 16 months, all infants receiving three or four doses of Pnc-PD have detectable anti-PD IgG antibodies and 36% of the infants receiving three doses and 26% of the infants receiving four doses of Pnc-PD are inhibition assay positive)
Names used: GlpQ; glycerophosphodiester phosphodiesterase; outer membrane protein D

Shi, L.; Liu, J.F.; An, X.M.; Liang, D.C. Crystal structure of glycerophosphodiester phosphodiesterase (GDPD) from Thermoanaerobacter tengcongensis, a metal ion-dependent enzyme: insight into the catalytic mechanism (2008), Proteins, 72, 280-288.
Organisms: Caldanaerobacter subterraneus subsp. tengcongensis
Protein: UgpQ (Q8RB32)
Substrates and products: glycerophosphorylcholine + H2O -> sn-glycerol 3-phosphate + choline
Metals and ions: Ca2+ (10 mM CaCl2, relative activity: 28.5%); Mg2+ (10 mM MgCl2, relative activity: 100%); enzyme requires a divalent metal cation
Variants: D46A (mutant shows no activity); E119A (mutant shows no activity); E44A (mutant shows no activity); H59A (relative activity: 1.39%); K121A (relative activity: 4.7%); R18A (relative activity: 10.7%)
Subunits: homodimer (crystal structure)
pH optimum: 9 (assay at)
Temperature optimum: 25 °C (assay at)
Crystal structure: crystal structure of the Thermoanaerobacter tengcongensis (ttGDPD) at 1.91 A resolution is reported, with a calcium ion and glycerol as a substrate mimic coordinated at this calcium ion (PDB entry 2pz0). The ttGDPD dimer with an intermolecular disulfide bridge and two hydrogen bonds is considered as the potential functional unit
Cloning: expressed in Escherichia coli
Purification: using Ni-NTA chromatography and gel filtration
Names used: glycerophosphodiester phosphodiesterase; ttGDPD

Jackson, C.J.; Hadler, K.S.; Carr, P.D.; Oakley, A.J.; Yip, S.; Schenk, G.; Ollis, D.L. Malonate-bound structure of the glycerophosphodiesterase from Enterobacter aerogenes (GpdQ) and characterization of the native Fe2+ metal-ion preference (2008), Acta Crystallogr. Sect. F, 64, 681-685.
Organisms: Klebsiella aerogenes
Protein: gpdQ (Q6XBH1)
Substrates and products: bis(p-nitrophenyl) phosphate + H2O -> p-nitrophenyl phosphate + p-nitrophenol
Metals and ions: Fe2+
KM: 3.5 mM for bis(p-nitrophenyl phosphate) (in the presence of 0.1 mM Zn2+); 7 mM for bis(p-nitrophenyl phosphate) (in the presence of 0.1 mM Fe2+)
kcat: 0.176 s-1 for bis(p-nitrophenyl phosphate) (in the presence of 0.1 mM Zn2+); 2.78 s-1 for bis(p-nitrophenyl phosphate) (in the presence of 0.1 mM Fe2+)
kcat/KM: 0.0498 mM-1 s-1 for bis(p-nitrophenyl phosphate) (in the presence of 0.1 mM Zn2+); 0.4 mM-1 s-1 for bis(p-nitrophenyl phosphate) (in the presence of 0.1 mM Fe2+)
Names used: glycerophosphodiesterase

Hadler, K.S.; Mitic, N.; Yip, S.H.; Gahan, L.R.; Ollis, D.L.; Schenk, G.; Larrabee, J.A. Electronic structure analysis of the dinuclear metal center in the bioremediator glycerophosphodiesterase (GpdQ) from Enterobacter aerogenes (2010), Inorg. Chem., 49, 2727-2734.
Organisms: Klebsiella aerogenes
Protein: gpdQ (Q6XBH1)
Variants: N80D (important in controlling the metal ion coordination)
Names used: glycerophosphodiesterase

Hadler, K.S.; Tanifum, E.A.; Yip, S.H.; Mitic, N.; Guddat, L.W.; Jackson, C.J.; Gahan, L.R.; Nguyen, K.; Carr, P.D.; Ollis, D.L.; Hengge, A.C.; Larrabee, J.A.; Schenk, G. Substrate-promoted formation of a catalytically competent binuclear center and regulation of reactivity in a glycerophosphodiesterase from Enterobacter aerogenes (2008), J. Am. Chem. Soc., 130, 14129-14138.
Organisms: Klebsiella aerogenes
Protein: gpdQ (Q6XBH1)
Substrates and products: bis(p-nitrophenyl) phosphate + H2O -> p-nitrophenyl phosphate + p-nitrophenol; ethyl p-nitrophenyl phosphate + H2O -> p-nitrophenol + ethyl phosphate; p-nitrophenyl phosphate + H2O -> p-nitrophenol + phosphate
Metals and ions: a Co(II)-substituted enzyme is used
Inhibitors (-): p-nitrophenyl phosphate; phosphate (hydrolysis of p-nitrophenyl phosphate, competitive)
Ki: 0.078 mM for p-nitrophenyl phosphate
KM: 0.12 mM for p-nitrophenyl phosphate (wild-type protein, pH 7.0, 1 mM CoCl2); 39 mM for p-nitrophenyl phosphate (N80D mutant protein, pH 7.0, 1 mM CoCl2); 49 mM for p-nitrophenyl phosphate (N80A mutant protein, pH 7.0, 1 mM CoCl2)
kcat: 0.24 s-1 for p-nitrophenyl phosphate (N80D mutant protein, pH 7.0, 1 mM CoCl2); 1.89 s-1 for p-nitrophenyl phosphate (wild-type protein, pH 7.0, 1 mM CoCl2); 6.4 s-1 for p-nitrophenyl phosphate (N80A mutant protein, pH 7.0, 1 mM CoCl2)
kcat/KM: 0.006 mM-1 s-1 for p-nitrophenyl phosphate (N80D mutant protein, pH 7.0, 1 mM CoCl2); 0.13 mM-1 s-1 for p-nitrophenyl phosphate (N80A mutant protein, pH 7.0, 1 mM CoCl2); 16.4 mM-1 s-1 for p-nitrophenyl phosphate (wild-type protein, pH 7.0, 1 mM CoCl2)
Variants: N80A (ligand of the metal ion); N80D (ligand of the metal ion)
Subunits: x * 31000, SDS-PAGE
Molecular weight: 31000 Da (x * 31000, SDS-PAGE)
Cloning: expressed in Escherichia coli DH5alpha
Purification: ion-exchange chromatography (DEAE), hydrophobic interaction chromatography (Phenyl Sepharose), gel filtration
Names used: glycerophosphodiesterase

Hadler, K.S.; Gahan, L.R.; Ollis, D.L.; Schenk, G. The bioremediator glycerophosphodiesterase employs a non-processive mechanism for hydrolysis (2010), J. Inorg. Biochem., 104, 211-213.
Organisms: Klebsiella aerogenes
Substrates and products: bis(p-nitrophenyl) phosphate + H2O -> p-nitrophenyl phosphate + p-nitrophenol; p-nitrophenyl phosphate + H2O -> p-nitrophenol + phosphate
Metals and ions: a Co(II)-substituted enzyme is used
KM: 0.12 mM for bis(p-nitrophenyl) phosphate (pH 7.0); 0.23 mM for bis(p-nitrophenyl) phosphate (pH 8.0); 0.77 mM for bis(p-nitrophenyl) phosphate (pH 9.0); 1.8 mM for bis(p-nitrophenyl) phosphate (pH 10.0); 2.68 mM for p-nitrophenyl phosphate (pH 7.0); 3.95 mM for bis(p-nitrophenyl) phosphate (pH 11.0); 7.75 mM for p-nitrophenyl phosphate (pH 7.5)
kcat: 1.4 s-1 for bis(p-nitrophenyl) phosphate (pH 10.0, Co(II)-substituted enzyme); 1.4 s-1 for bis(p-nitrophenyl) phosphate (pH 9.0, Co(II)-substituted enzyme); 2 s-1 for bis(p-nitrophenyl) phosphate (pH 11.0, Co(II)-substituted enzyme)
Names used: glycerophosphodiesterase

Santos-Beneit, F.; Rodriguez-Garcia, A.; Apel, A.K.; Martin, J.F. Phosphate and carbon source regulation of two PhoP-dependent glycerophosphodiester phosphodiesterase genes of Streptomyces coelicolor (2009), Microbiology, 155, 1800-1811.
Organisms: Streptomyces coelicolor
Protein: SCO1565 (Q8CJI8), SCO1968 (Q93JJ3)
Expression: up-regulated (PhoP-dependent upregulation in response to phosphate shiftdown)
Names used: glycerophosphodiester phosphodiesterase

Johnson, R.W.; McGillivary, G.; Denoel, P.; Poolman, J.; Bakaletz, L.O. Abrogation of nontypeable Haemophilus influenzae protein D function reduces phosphorylcholine decoration, adherence to airway epithelial cells, and fitness in a chinchilla model of otitis media (2011), Vaccine, 29, 1211-1221.
Organisms: Haemophilus influenzae, Haemophilus influenzae 86-028NP
Protein: nontypeable Haemophilus influenzae [Haemophilus influenzae, Haemophilus influenzae 86-028NP]
Natural substrates and products: L-alpha-glycerophosphocholine + H2O -> choline + sn-glycerol-3-phosphate [Haemophilus influenzae, Haemophilus influenzae 86-028NP]
Function: malfunction (abrogation of nontypeable Haemophilus influenzae protein D function reduces phosphorylcholine decoration, adherence to airway epithelial A549 cells, and fitness in a chinchilla, Chinchilla lanigera, model of otitis media. Exposure of NTHI to antibodies directed against the vaccine formulation recapitulates the phosphorylcholine decoration and NTHI adherence phenotypes exhibite by PD/GlpQ-deficient NTHI, mechanism(s) of anti-PD/GlpQ antibody-mediated protection from NTHI-induced otitis media, overview) [Haemophilus influenzae]; physiological function (PD/GlpQ enzymatic activity is predicted to facilitate choline and sn-glycerol-3-phosphate acquisition via the cleavage of L-alpha-glycerophosphocholine, an abundant catabolite of host phospholipids) [Haemophilus influenzae]
Localisation: outer membrane [Haemophilus influenzae]
Source tissue: epithelial cell [Haemophilus influenzae]
Post-translational modification: lipoprotein [Haemophilus influenzae]
Variants: generation of a nonpolar hpd/glpQ mutant strain, that retains detectable mRNA expression of the upstream gene glpT, which is cotranscribed with hpd/glpQ [Haemophilus influenzae]
Cloning: generation of an 86-028NP-derived NTHI strain that expresses an hpd/glpQ promoter-driven luciferase reporter from the vector pKMLN-01, hpd/glpQ is expressed in an operon with glpT [Haemophilus influenzae]
Names used: PD/GlpQ [Haemophilus influenzae]; Protein D [Haemophilus influenzae]; protein D/glycerophosphodiester phosphodiesterase [Haemophilus influenzae]